Possible Homo sapiens genes, matched automatically to the figure's text: WIF1, HOTAIR, LINC01614, BANCR, DGCR5, MIR3163, TOP2A, DLX6-AS1, FGD5-AS1, MIR557, GATA3-AS1, LRP6, TEX10, APC, H19, SACK1H, OIP5-AS1, FOXM1, PVT1, PYGO2, CTBP1, WDR5, LINC00261, MEG3, FOXO3, HOXA9, BRI3, CTNNB1, HOTTIP, FOXO1, LINC01133, EZH2, WTAP, EIF3B, WTAPP1, DKK1

Caption: The role of lncRNAs in modulating the Wnt/β-catenin signaling pathway in pancreatic cancer. Most lncRNAs indirectly regulate Wnt/β-catenin signaling pathway through sponging miRNA, among which the top half of lncRNAs have an activation effect and the bottom two have an inhibitory effect. The targets of miRNAs are directly the components of the Wnt/β-catenin pathway, while other target proteins regulate the components of the Wnt/β-catenin pathway. Among them, factors that can activate Wnt/β-catenin are marked in red, and those that inhibit Wnt/β-catenin are marked in blue. In addition, there are also lncRNAs (such as LINC01614 and LINC01197) that directly bind to Wnt/β-catenin pathway proteins and inhibit their physiological activity. Specifically, HuR can stabilize RNA, including mRNA and lncRNA. The combination of TSLNC8, HuR and β-catenin mRNA can promote β-catenin translation and HuR can stabilize WTAPP1, which enhances WTAP translation by collecting EIF3B into WTAP mRNA and finally regulates Wnt/β-catenin pathway
Paper: LncRNAs as nodes for the cross-talk between autophagy and Wnt signaling in pancreatic cancer drug resistance. Yuhan Huang, et al. Int J Biol Sci. 2024;20(7). PMC11077374, F1
Pathway figure: LncRNAs in modulating the Wnt/Beta-catenin signaling pathway in pancreatic cancer
